# Naptalam
KEGG compound C18869
Also called: N-1-Naphthylphthalamic acid

Properties:
- Formula: C18H13NO3
- Exact mass: 291.0895
- Mol weight: 291.3007

Classification:
- Pesticides > Pesticides > Herbicides > Amide herbicides

Cross-references:
- CAS: 132-66-1
- PubChem: 124489541
- ChEBI: 60833
- PDB-CCD: E7O[PDBj]
